Pathway figure: Copper-based single-atom nanozymes: from fundamental insights to biomedical applications
Paper: Copper-based single-atom nanozymes: from fundamental insights to biomedical applications. Dong Peng, et al. Chem Sci. 2025 Dec 22;17(3). PMC12757788, F3

Caption: (A and B) CuN4-G exhibits outstanding catalytic performance in the oxidation reaction of phenolic substrates and the reaction of 2,4-DP and 4-AP catalyzed by CuN4-G. (C and D) The intermediate structures of surface O species on the CuN4-G, and the free energy diagram of 2,4-DP oxidation reaction pathways on the surface of four catalytic models. Reproduced with permission from ref. 43 Copyright (2023) Elsevier. (E) Schematic of possible catalytic mechanism involving the CH-Cu nanozymes (black dotted lines indicate through-space interactions and red dotted lines indicate H-bonds). Reproduced with permission from ref. 44 Copyright (2022) Elsevier. (F) DFT calculations were employed to predict and evaluate POD-like and GAO-like reactions. Reproduced with permission from ref. 45 Copyright (2024) Wiley-VCH. (G) Cu SAzyme exhibits both GSHOx and GPx activities, demonstrating optimal performance. Reproduced with permission from ref. 46 Copyright (2024) Wiley-VCH. (H) Comparative kinetic studies indicate that Cu-N3S1 exhibits superior substrate affinity and electron transfer properties. Reproduced with permission from ref. 19 Copyright (2023) Wiley-VCH
